Organism: Homo sapiens

Regulation collected from pathway and interaction resources:
- FOXP3 (Forkhead box protein P3) regulates transcription of [this gene product] [HTRIdb; PMID 20554955]

Intercellular roles and location: cell surface, ecm, extracellular, plasma membrane, secreted

Target: IGHV3-48
Identifier: P01763
Protein name: Immunoglobulin heavy variable 3-48